Genetic Approaches Using Zebrafish to Study the Microbiota–Gut–Brain Axis in Neurological Disorders
Genetic Approaches Using Zebrafish to Study the Microbiota–Gut–Brain Axis in Neurological Disorders. Jae-Geun Lee, et al. Cells. 2021 Mar;10(3):566. PMC8002147, F1

The bidirectional pathways of the microbiota–gut–brain axis (MGBA) involving the microbiota, the intestine, and the brain. Intestinal dysbiosis and derived metabolites in neuropathological conditions induce the barrier permeability defects and local inflammation with increased pro-inflammatory cytokines, MAMPs (e.g., LPS), and activation of immune cells in the gastrointestinal tract. These signaling mediators as well as microbial metabolites (e.g., SCFAs and Trp derivatives) and hormones (e.g., GLP-1, PYY) can distantly affect the brain function via the humoral pathway. In addition, dysregulated regulation of the vagus nerve can also directly modulate the brain function. Together, these MGBA pathways culminate in regulating neuroinflammation and neuronal defects of the brain and behavioral abnormalities. Refer to the text for details. 5-HT; 5-hydroxyltryptamine; LPS, lipopolysaccharides; MAMPs, microbe-associated molecular patterns; SCFAs, short chain fatty acids; Trp; tryptophan.

Automatic matches of the figure's words to Homo sapiens gene names (unchecked): IRF6, TNF, GCG, GLP1R, EHMT1, ZGLP1, PYY, IRF1
